Variant: ADPRS mutation
KEGG variant 54936v1, Homo sapiens
Type: Loss of function
Gene: ADPRS  ADP-ribosylserine hydrolase

## Variations
- mutations; OmimVar: 610624

## Networks
- Base excision repair (nt06504)

## Diseases
- Neurodegeneration, childhood-onset, stress-induced, with variable ataxia and seizures (H02572)

## References
- Danhauser K et al. Bi-allelic ADPRHL2 Mutations Cause Neurodegeneration with Developmental Delay, Ataxia, and Axonal Neuropathy. Am J Hum Genet 103:817-825 (2018) doi:10.1016/j.ajhg.2018.10.005
- Hanzlikova H et al. Pathogenic ARH3 mutations result in ADP-ribose chromatin scars during DNA strand break repair. Nat Commun 11:3391 (2020) doi:10.1038/s41467-020-17069-9
